Category: Thyroid Dyshormonogenesis 1
Organism: Homo sapiens
Source: DisGeNet, disease

Members (6):
DUOX2, DUOXA2, IYD, SLC5A5, TG, TPO